Curated chemical-gene interactions, Comparative Toxicogenomics Database
Organism: Homo sapiens

Interactions in context:
- the compound inhibits the reaction [pregna-4,17-diene-3,16-dione results in decreased activity of NR1H4 protein] (PMID 25257666)

Compound: ciclobendazole (MeSH C014415)
